MNXR177710: RXN0-5473.c

Reaction: urate (MNXM1105965) + O2 (MNXM735438) + 2 H2O (WATER) = CO2 (MNXM13) + H2O2 (MNXM732620) + (S)-allantoin (MNXM91795)
Mass and charge balanced.
Compounds:
- urate (MNXM1105965; chebi:17775), C5H4N4O3, charge 0, SMILES O=C1NC(=O)C2=C(N1)NC(=O)N2
- O2 (MNXM735438; chebi:15379), O2, charge 0, SMILES O=O
- H2O (WATER; mnx:WATER), H2O, charge 0, SMILES [H]O[H]
- CO2 (MNXM13; chebi:16526), CO2, charge 0, SMILES O=C=O
- H2O2 (MNXM732620; chebi:16240), H2O2, charge 0, SMILES [H]OO[H]
- (S)-allantoin (MNXM91795; chebi:15678), C4H6N4O3, charge 0, SMILES NC(=O)N[C@H]1NC(=O)NC1=O

The same reaction in each source database:
- ModelSEED rxn26352 (RXN0-5473.c): 2 H2O + O2 + Urate = CO2 + H2O2 + (S)(+)-Allantoin
